One lipid class (a kind of Globoside MSGG), from SwissLipids.
SMILES: [C@H]([C@@H](/C=C/CCCCCCCCCCCCC)O)(NC(=O)*)CO[C@@H]1O[C@@H]([C@@H](O[C@@H]2O[C@@H]([C@H](O[C@@H]3[C@@H]([C@@H](O[C@H]4[C@@H]([C@H]([C@H]([C@H](O4)CO)O)O[C@H]5[C@@H]([C@@H](O[C@]6(O[C@@]([C@@H]([C@H](C6)O)NC(C)=O)([H])[C@@H]([C@@H](CO)O)O)C([O-])=O)[C@H]([C@@H](CO)O5)O)O)NC(C)=O)[C@H]([C@@H](CO)O3)O)O)[C@@H]([C@H]2O)O)CO)[C@@H]([C@H]1O)O)CO

Name of this entry: Globoside MSGG (d18:1(4E)).